# ABC_TRANSPORTERS_ABC_TRANSPORTER-LIKE

Organism: Arabidopsis thaliana
Source: PlantGSEA

ABC transporters ,ABC transporter-like

Genes (26):
ABCA10 ABCA12 ABCA3 ABCA4 ABCA5 ABCA6 ABCA7 ABCA8 ABCC1 ABCC10 ABCC11 ABCC12 ABCC13 ABCC14 ABCC15 ABCC2 ABCC3 ABCC4 ABCC5 ABCC6 ABCC7 ABCC8 ABCC9 ABCG24 ABCG28
NAP5

Collection: other
